EC 3.1.6.15: N-sulfoglucosamine-3-sulfatase

Other names: chondroitinsulfatase
Class: Hydrolases (EC 3.-.-.-) > Acting on ester bonds (EC 3.1.-.-) > Sulfuric ester hydrolases (EC 3.1.6.-)
Reaction catalysed:
- Hydrolysis of the 3-sulfate groups of the N-sulfo-D-glucosamine 3-O-sulfate units of heparin
Comments:
- The enzyme from Flavobacterium heparinum also hydrolyzes N-acetyl-D-glucosamine 3-O-sulfate; the mammalian enzyme acts only on the disulfated residue.
Cofactors recorded on its proteins: Ca(2+) (4)

Swiss-Prot proteins (4 in 4 organisms):
- Canis lupus familiaris (Dog) (Canis familiaris): ARSG (Q32KH9)
- Homo sapiens (Human): ARSG (Q96EG1)
- Mus musculus (Mouse): Arsg (Q3TYD4)
- Rattus norvegicus (Rat): Arsg (Q32KJ9)
